Pathway: glycine biosynthesis
Organism: Chloroflexus aurantiacus (strain ATCC 29364 / DSM 637 / Y-400-fl)

Class: Amino-acid biosynthesis

Sub-pathway: glycine from L-serine
Step 1 of 1: Serine hydroxymethyltransferase, gene glyA (Chy400_2744), UniProt B9LKK8, EC 2.1.2.1
  (6R)-5,10-methylene-5,6,7,8-tetrahydrofolate + glycine + H2O = (6S)-5,6,7,8-tetrahydrofolate + L-serine [RHEA:15481]
  Cofactors: pyridoxal 5'-phosphate
  Location: Cytoplasm
  Evidence for the pathway: by sequence model
